Type: chemical
Organism: Homo sapiens

Targets:
- [this chemical] down-regulates the activity of ABL1 by chemical inhibition. PMID 22037378
- [this chemical] down-regulates ABL1 by chemical inhibition. Other
- [this chemical] down-regulates KIT by chemical inhibition. Other
- [this chemical] down-regulates the activity of KIT by chemical inhibition. PMID 22037378
- [this chemical] down-regulates the activity of PDGFRA by chemical inhibition. PMID 22037378, PMID 22045730
- [this chemical] down-regulates the activity of PDGFRB by chemical inhibition. PMID 22037378

Regulator: imatinib
Identifier: CHEBI:45783